Ortholog: dextransucrase
KEGG ortholog K00689
Symbol: gtfB_C_D
EC: 2.4.1.5

## Reactions catalysed
- Sucrose + Dextran <=> D-Fructose + Dextran (R02120)
- 1,6-alpha-D-Glucan(n) + Sucrose <=> 1,6-alpha-D-Glucan(n+1) + D-Fructose (R06066)

## Pathways
- Starch and sucrose metabolism (map00500)
- Metabolic pathways (map01100)
- Two-component system (map02020)

## Functional classification
- Enzymes > 2. Transferases > 2.4  Glycosyltransferases > 2.4.1  Hexosyltransferases > 2.4.1.5  dextransucrase

## Cross-references
- GO: 0047849
- CAZy: GH13

## References
- Fujiwara T et al. Molecular analyses of glucosyltransferase genes among strains of Streptococcus mutans. FEMS Microbiol Lett 161:331-6 (1998) PMID:9570124
